regulation of inflammatory response enabled by uba1 (D.rerio)
GO-CAM causal activity model. Organism: Danio rerio.
Gene products: uba1

Activities:
1. activity of uba1 [PMID 33108101]
   is causally upstream of or within regulation of inflammatory response [PMID 33108101]
Other statements:
- molecular_function
- regulation of inflammatory response
- uba1